# calcidiol 1-monooxygenase (25-hydroxyvitamin D3 1alpha-hydroxylase)
KEGG ortholog K07438
Symbol: CYP27B1
EC: 1.14.15.18

Reactions catalysed
  Calcidiol + 2 Reduced adrenal ferredoxin + 2 H+ + Oxygen <=> Calcitriol + Oxidized adrenal ferredoxin + H2O (R03610)
  Secalciferol + 2 Reduced adrenal ferredoxin + 2 H+ + Oxygen <=> Calcitetrol + Oxidized adrenal ferredoxin + H2O (R11324)

Pathways
  Steroid biosynthesis (map00100)
  Metabolic pathways (map01100)
  Parathyroid hormone synthesis, secretion and action (map04928)
  Tuberculosis (map05152)

Modules
  Cholecalciferol biosynthesis (M00103)

Diseases
  Type 1 diabetes mellitus (H00408)
  Vitamin D-dependent rickets (H01143)

Functional classification
  KEGG Orthology (KO) > Brite Hierarchies > Protein families: metabolism > Cytochrome P450
  Enzymes > 1. Oxidoreductases > 1.14  Acting on paired donors, with incorporation or reduction of molecular oxygen > 1.14.15  With reduced iron-sulfur protein as one donor, and incorporation of one atom of oxygen into the other donor > 1.14.15.18  calcidiol 1-monooxygenase
  Cytochrome P450 > Cytochrome P450, animal type > CYP27 family

Genes in model organisms
  Homo sapiens (human): CYP27B1
  Mus musculus (house mouse): Cyp27b1
  Rattus norvegicus (rat): Cyp27b1
  Danio rerio (zebrafish): cyp27b1

Cross-references
  GO: 0004498

References
  Huang DC et al. Targeted disruption of the 25-hydroxyvitamin D3 1alpha-hydroxylase gene in ras-transformed keratinocytes demonstrates that locally produced 1alpha,25-dihydroxyvitamin D3 suppresses growth and induces differentiation in an autocrine fashion. Mol Cancer Res 1:56-67 (2002)
  Monkawa T et al. Molecular cloning of cDNA and genomic DNA for human 25-hydroxyvitamin D3 1 alpha-hydroxylase. Biochem Biophys Res Commun 239:527-33 (1997) PMID:9344864
  Sawada N et al. Enzymatic properties of human 25-hydroxyvitamin D3 1alpha-hydroxylase coexpression with adrenodoxin and NADPH-adrenodoxin reductase in Escherichia coli. Eur J Biochem 265:950-6 (1999) doi:10.1046/j.1432-1327.1999.00794.x
